ATF2 (SGD:S000003409)
Organism: Saccharomyces cerevisiae S288C
Type: Gene Ontology causal activity model

Annotated activities:
- ATF2 has alcohol O-acetyltransferase activity [PMID 9836419]
- ATF2 acts in response to toxic substance [PMID 18034159]
- ATF2 acts in steroid metabolic process [PMID 10103065]
- ATF2 acts in ether biosynthetic process [PMID 12957907]
Other statements:
- ATF2 (located in cytoplasm) [PMID 11914276]
- ATF2 (located in endoplasmic reticulum membrane) [PMID 18034159]
- ATF2 (located in endoplasmic reticulum) [PMID 26928762]